hsa-miR-3117-5p
Mus musculus, miRTarBase

Content: experimentally tested microRNA to target interactions; genes are those of the organism named

Weak evidence from HITS-CLIP聽, PMID 24038734 (3):
- Klf6 (Kruppel-like transcription factor 6)
- Lmtk2 (lemur tyrosine kinase 2)
- Tnfrsf10b (tumor necrosis factor receptor superfamily, member 10b)
